Coenzyme A biosynthesis in Pelobacter propionicus (strain DSM 2379 / NBRC 103807 / OttBd1)

Class: Cofactor biosynthesis

Sub-pathway: CoA from (R)-pantothenate
Step 1 of 5: Type III pantothenate kinase, gene coaX (Ppro_0655), UniProt A1ALR6, EC 2.7.1.33
  (R)-pantothenate + ATP = (R)-4'-phosphopantothenate + ADP + H(+) [RHEA:16373]
  Cofactors: NH4(+), K(+)
  Location: Cytoplasm
  Evidence for the pathway: by sequence model
